Reaction: taurocholate (MNXM1104296) [side 1] + H(+) (MNXM1) [side 1] + ADP (MNXM40333) [side 1] + phosphate (MNXM9) [side 1] = taurocholate (MNXM1104296) [side 2] + ATP (MNXM3) [side 1] + H2O (WATER) [side 1]
Mass and charge balanced. Transport between compartments.
Compounds:
- taurocholate (MNXM1104296; chebi:36257), C26H44NO7S, charge -1, SMILES C[C@H](CCC(=O)NCCS(=O)(=O)[O-])[C@H]1CC[C@H]2[C@@H]3[C@H](O)C[C@@H]4C[C@H](O)CC[C@]4(C)[C@H]3C[C@H](O)[C@]12C
- H(+) (MNXM1; mnx:PROTON), H, charge 1, SMILES [H+]
- ADP (MNXM40333; chebi:456216), C10H12N5O10P2, charge -3, SMILES NC1=NC=NC2=C1N=CN2[C@@H]1O[C@H](COP(=O)([O-])OP(=O)([O-])[O-])[C@@H](O)[C@H]1O
- phosphate (MNXM9; chebi:43474), HO4P, charge -2, SMILES [H]OP(=O)([O-])[O-]
- ATP (MNXM3; chebi:30616), C10H12N5O13P3, charge -4, SMILES NC1=NC=NC2=C1N=CN2[C@@H]1O[C@H](COP(=O)([O-])OP(=O)([O-])OP(=O)([O-])[O-])[C@@H](O)[C@H]1O
- H2O (WATER; mnx:WATER), H2O, charge 0, SMILES [H]O[H]

The same reaction in each source database:
- BiGG: ADP C10H12N5O10P2 [cytosol] + H+ [cytosol] + Phosphate [cytosol] + Taurocholic acid C26H45NO7S [cytosol] = ATP C10H12N5O13P3 [cytosol] + H2O H2O [cytosol] + Taurocholic acid C26H45NO7S [extracellular]
- BiGG: ADP C10H12N5O10P2 [vacuole] + H+ [vacuole] + Phosphate [vacuole] + Taurocholic acid C26H45NO7S [vacuole] = ATP C10H12N5O13P3 [vacuole] + H2O H2O [vacuole] + Taurocholic acid C26H45NO7S [cytosol]
- ModelSEED: H2O [inside] + ATP [inside] + Taurocholate [outside] = ADP [inside] + Phosphate [inside] + H+ [inside] + Taurocholate [inside]
- VMH: Water [cytosol] + ATP [cytosol] + taurocholate [extracellular] => h [cytosol] + ADP [cytosol] + hydrogenphosphate [cytosol] + taurocholate [cytosol]
- VMH: Water [cytosol] + ATP [cytosol] + taurocholate [periplasm] => h [cytosol] + ADP [cytosol] + hydrogenphosphate [cytosol] + taurocholate [cytosol]

Names: Bile Acid Transport by ABCa8; Taurcholate via ABC system vacuolar; Taurcholate via ABC system (vacuolar); TCHOLAabcv; Taurcholate via ABC system

Source identifiers: BiGG TCHOLABCtc, BiGG TCHOLAabcv, ModelSEED rxn13403, VMH TCHOLABCtc, VMH TCHOLABCtcpp
MetaNetX MNXR188894
